MNXR118359: acyl-lipid omega-(9-4) desaturase

Reaction: a (5Z,9Z,12Z)-octadecatrienoyl-containing glycerolipid + 2 an oxidized b-type cytochrome + 2 H2O = 2 a reduced b-type cytochrome + O2 + Linoleoyl-[glycerolipid]
Not balanced or not checked.
Compounds:
- a (5Z,9Z,12Z)-octadecatrienoyl-containing glycerolipid (MNXM148746; chebi:88238), C18H29O*, charge 0, SMILES [*]C(=O)CCC/C=C\CC/C=C\C/C=C\CCCCC
- an oxidized b-type cytochrome (MNXM726594; metacycM:Cytochromes-B-Oxidized), C34H30FeN4O4*, charge -1, SMILES [*][Fe-]123N4C5=CC6=[N+]1C(=CC1=C(C=C)C(C)=C(C=C7C(C)=C(CCC(=O)[O-])C(=[N+]72)C=C4C(CCC(=O)[O-])=C5C)N13)C(C)=C6C=C
- H2O (WATER; mnx:WATER), H2O, charge 0, SMILES [H]O[H]
- a reduced b-type cytochrome (MNXM726611; metacycM:Cytochromes-B-Reduced), C34H30FeN4O4*, charge -2, SMILES [*][Fe-2]123N4C5=CC6=[N+]1C(=CC1=C(C=C)C(C)=C(C=C7C(C)=C(CCC(=O)[O-])C(=[N+]72)C=C4C(CCC(=O)[O-])=C5C)N13)C(C)=C6C=C
- O2 (MNXM735438; chebi:15379), O2, charge 0, SMILES O=O
- Linoleoyl-[glycerolipid] (MNXM8846; keggC:C21529), C18H31O*, charge 0, SMILES [*]C(=O)CCCCCCC/C=C\C/C=C\CCCCC
EC numbers: 1.14.19.12 (acyl-lipid omega-(9-4) desaturase)

The same reaction in each source database:
- MetaCyc RXN-13858: a [glycerolipid]-linoleate + 2 a ferrocytochrome b5 + dioxygen + 2 H+ => a [glycerolipid]-pinolenate + 2 a ferricytochrome b5 + 2 H2O
